Expression and Processing of Neurotrophins

Organism: Homo sapiens
Source: Reactome R-HSA-9036866

Parent pathway: Signaling by NTRKs
Child pathways:
- NGF processing

Neurotrophins function as ligands for receptor tyrosine kinases of the NTRK (TRK) family, as well as the death receptor NGFR (p75NTR). While all four neurotrophins, NGF, BDNF, NTF3 (NT-3) and NTF4 (NT-4, NT-5, NTF5) can bind to and activate NGFR, they show different specificity for NTRKs. NGF exclusively activates NTRK1 (TRKA). BDNF and NTF4 are high affinity ligands for NTRK2 (TRKB). NTF3 is a high affinity ligand for NTRK3 (TRKC) and a low affinity ligand for NTRK2. Neurotrophins play pivotal roles in survival, differentiation, and plasticity of neurons in the peripheral and central nervous system. They are produced, and secreted in minute amounts, by a variety of tissues. For review, please refer to Lessmann et al. 2003, Chao 2003, and Park and Poo 2013.
Human NGF, also knowns as the nerve growth factor, is encoded by a gene on chromosome 1, which produces a single transcript. Nascent NGF protein, pre-pro-NGF, is 241 amino acids long. As pre-pro-NGF enters the endoplasmic reticulum (ER), the signal peptide, consisting of eighteen amino acids at the N-terminus, is cleaved, producing pro-NGF. Two molecules of pro-NGF form homodimers in the ER. After transport of pro-NGF homodimers to the Golgi, 103 amino acids at the N-terminus of pro-NGF are cleaved, producing mature NGF homodimers. Both pro-NGF homodimers and mature NGF homodimers are secreted to the extracellular space. Mature NGF homodimers activate NTRK1 signaling, while NGFR signaling can be activated by both mature and pro-NGF homodimers. Secreted pro-NGF homodimers may be cleaved by extracellular matrix proteases to produce mature NGF homodimers. For review, please refer to Poo 2001, Lu et al. 2005, Skaper et al. 2012, Bradshaw et al. 2015.
Human BDNF, also known as brain-derived neurotrophic factor, is encoded by a gene on chromosome 11, which, through the use of 9 alternative promoters and alternative splicing, produces 17 protein-coding transcripts. Most BDNF transcripts result in the same pre-pro-BDNF protein of 247 amino acids, but alternative promoters and different 5' and 3’UTRs allow to fine-tune regulation of BDNF expression at different developmental stages and at different levels of neuronal activity. Similar to NGF, pre-pro-BDNF is processed by proteolytic cleavage in the ER to produce pro-BDNF homodimers. It is unclear whether proteolytic processing of pro-BDNF, to produce mature BDNF homodimers, occurs in the Golgi or in the secretory granules. Extracellular matrix proteases can also cleave secreted pro-BDNF to produce mature BDNF homodimers. Secreted mature BDNF homodimers can activate NTRK2 signaling, while secreted pro-BDNF homodimers can activate NGFR signaling. For review, please refer to Poo 2001, Lu et al. 2005, Skaper et al. 2012, Park and Poo 2013.
Human NTF4, also known as neurotrophin-4, is transcribed from a gene on chromosome 19. A single experimentally confirmed transcript produces a pre-pro-NTF4 protein of 210 amino acids. After proteolytic processing in the ER and Golgi, mature NTF4 homodimers are secreted and can activate NTRK2 signaling (Hibbert et al. 2003). For review, please refer to Poo 2001, Skaper et al. 2012.
Human NTF3, also known as neurotrophin-3, is transcribed from a gene on chromosome 12. Two NTF3 transcripts have been experimentally confirmed, but only the longer NTF3 splice variant of 270 amino acids has been studied. After proteolytic processing in the ER and Golgi, mature NTF3 homodimers are secreted and can activate NTRK3 signaling (Seidah et al. 1996, Farhadi et al. 2000). For review, please refer to Poo 2001, Skaper et al. 2012.
Evidence (PubMed): 12970359, 12671646, 25491371, 11253356, 22367796, 12787574, 16062169, 10818141, 8603699, 23254191

Members (sub-pathways included) (4): FURIN, NGF, PCSK5, PCSK6